Interconnected pathways of non-essential amino acids (NEAA) metabolism
The Diverse Functions of Non-Essential Amino Acids in Cancer. Bo-Hyun Choi, et al. Cancers (Basel). 2019 May;11(5):675. PMC6562791, F1

The interconnected pathways of non-essential amino acids (NEAA) metabolism. Glutamine and glutamate have a central role in non-essential amino acid metabolism, and can each be used for the synthesis of other NEAAs. Glutamate can be utilized to generate alanine, aspartate, serine and proline. Aspartate is further utilized to generate asparagine (with nitrogen from glutamine) and can be used in the urea cycle to make arginine. Serine donates methyl groups for one-carbon metabolism and makes glycine in the process. Serine can also be used in the transsulfuration pathway to generate cysteine. Tyrosine is the only NEAA not directly connected to the others, as it is separately synthesized from phenylalanine. Green circles indicate non-essential amino acids. Abbreviations: Gln = glutamine; Glu = glutamate; Phe = phenylalanine; Tyr = tyrosine; Ala = alanine; Pro = proline; Asp = aspartate; Asn = asparagine; Arg = arginine; Ser = serine; Gly = glycine; Met = methionine; Cys = cysteine; α-KG = α-ketoglutarate; ALT1/2 = alanine aminotransferase 1/2; AST1/2 = aspartate aminotransferase 1/2; ASNS = asparagine synthetase; ASS1 = argininosuccinate synthetase 1; ASL = argininosuccinate lyase; BCAT1/2 = branched-chain aminotransferase 1/2; GDH = glutamate dehydrogenase; GLS = glutaminase; GS = glutamine synthetase; OAA = oxaloacetate; PAH = phenylalanine hydroxylase; PHGDH = phosphoglycerate dehydrogenase; PSAT1 = phosphoserine aminotransferase 1; PSPH = phosphoserine phosphatase; P5CS = pyrroline-5-carboxylate reductase; PRODH = proline dehydrogenase; PYCR = pyrroline-5-carboxylate reductase; Pyr = pyruvate; 3-PG = 3-phosphoglycerate; 3-PHP = 3-phosphohydroxypyruvate; 3-PS = 3-phosphoserine; SHMT1/2 = serine hydroxymethyltransferase-1/2; THF = tetrahydrofolate; 5,10-mTHF = 5,10-methylenetetrahydrofolate; NH3 = ammonia.

Automatic matches of the figure's words to Homo sapiens gene names (unchecked): PAH, GLS, ASNS, ASS1, ASL, PSC, BCAT1, SHMT2, SHMT1, PRODH, PSAT1, PHGDH, PSPH
